L-alanine catabolic process (Mouse)
Organism: Mus musculus
Type: Gene Ontology causal activity model
Gene products: Gpt, Gpt2

Activities:
1. L-alanine:2-oxoglutarate transaminase activity, enabled by Gpt [PMID 4747555]
   L-alanine zwitterion + 2-oxoglutarate(2-) => pyruvate + L-glutamate(1-)
   occurs in: cytosol [PMID 4747555]
   part of: L-alanine catabolic process [PMID 33758419]

2. L-alanine:2-oxoglutarate transaminase activity, enabled by Gpt2 [PMID 37414778]
   2-oxoglutarate(2-) + L-alanine zwitterion => pyruvate + L-glutamate(1-)
   occurs in: mitochondrial matrix [PMID 37414778]
   part of: L-alanine catabolic process [PMID 33758419]